Candidate Homo sapiens genes, from OCR of the figure and alias matching: STK11, TRAPPC2, RNPC3, ZRSR2, RNU1-2, RNU12, RNU4ATAC
Candidate Mus musculus genes, from OCR of the figure and alias matching: Stk11, Trappc2, Rnpc3, Zrsr2, Rnu12, Rnu1-2, 3S, ac, ag, nt, us, oh

Caption: The minor intron splicing pathway. (A). U12-type intron sequence characteristics [,,,,,]. These sequences were initially described in the literature based on DNA nomenclature. These were changed in the figure as the transcript depicted is an RNA transcript. The commonly observed 3′ and 5′ sequences of minor introns are shown in the boxes. The conserved sequences are shown at the 5′ ss and branchpoint (B). Spliceosomal assembly and the splicing reaction [,,,,,] occur as a two-step reaction. The interaction of the preformed U11/U12 di-snRNP leads to the formation of Complex A. U4atac/U6atac.U5 tri-snRNP allows the formation of Complex B, which carries the first transesterification reaction after the release of U4atac and U11. This reaction leads to the formation of Complex C, which carries the second transesterification reaction producing ligates exons and a minor intron lariat. (C). U12-type intron-associated diseases classification [,,,,,,,,]. The diseases are depicted in association with the affected step. Diseases not shown in the figure include amyotrophic lateral sclerosis associated with mutations in fused in sarcoma (FUS) RNA-binding protein [], and Noonan syndrome due to U12-type intron retention in LZTR1, a regulator of RAS-related GTPases [].
Paper: Minor Intron Splicing from Basic Science to Disease. Ettaib El Marabti, et al. Int J Mol Sci. 2021 Jun;22(11):6062. PMC8199999, F1
Pathway figure: Minor Intron Splicing from Basic Science to Disease
